PathWhiz transport with no transporter recorded (Bos taurus)

PE(15:0/22:6(4Z,7Z,10Z,13Z,16Z,19Z)): Mitochondrial Inner Membrane => Mitochondrial membrane
PE(15:0/22:6(4Z,7Z,10Z,13Z,16Z,19Z)): Endoplasmic Reticulum Membrane => Mitochondrial membrane
PC(15:0/22:6(4Z,7Z,10Z,13Z,16Z,19Z)): Endoplasmic Reticulum Membrane <=> Mitochondrial membrane
PE(15:0/24:0): Mitochondrial Inner Membrane => Mitochondrial membrane
PE(15:0/24:0): Endoplasmic Reticulum Membrane => Mitochondrial membrane
PC(15:0/24:0): Endoplasmic Reticulum Membrane <=> Mitochondrial membrane
PE(15:0/24:1(15Z)): Mitochondrial Inner Membrane => Mitochondrial membrane
PE(15:0/24:1(15Z)): Endoplasmic Reticulum Membrane => Mitochondrial membrane
PC(15:0/24:1(15Z)): Endoplasmic Reticulum Membrane <=> Mitochondrial membrane
PE(16:0/16:1(9Z)): Mitochondrial Inner Membrane => Mitochondrial membrane
PE(16:0/16:1(9Z)): Endoplasmic Reticulum Membrane => Mitochondrial membrane
PC(16:0/16:1(9Z)): Endoplasmic Reticulum Membrane <=> Mitochondrial membrane
PE(16:0/18:0): Mitochondrial Inner Membrane => Mitochondrial membrane
PE(16:0/18:0): Endoplasmic Reticulum Membrane => Mitochondrial membrane
PC(16:0/18:0): Endoplasmic Reticulum Membrane <=> Mitochondrial membrane
PE(16:0/18:1(11Z)): Mitochondrial Inner Membrane => Mitochondrial membrane
PE(16:0/18:1(11Z)): Endoplasmic Reticulum Membrane => Mitochondrial membrane
PC(16:0/18:1(11Z)): Endoplasmic Reticulum Membrane <=> Mitochondrial membrane
PE(16:0/18:1(9Z)): Mitochondrial Inner Membrane => Mitochondrial membrane
PE(16:0/18:1(9Z)): Endoplasmic Reticulum Membrane => Mitochondrial membrane
PC(16:0/18:1(9Z)): Endoplasmic Reticulum Membrane <=> Mitochondrial membrane
PE(16:0/18:2(9Z,12Z)): Mitochondrial Inner Membrane => Mitochondrial membrane
PE(16:0/18:2(9Z,12Z)): Endoplasmic Reticulum Membrane => Mitochondrial membrane
PC(16:0/18:2(9Z,12Z)): Endoplasmic Reticulum Membrane <=> Mitochondrial membrane
PE(16:0/18:3(6Z,9Z,12Z)): Mitochondrial Inner Membrane => Mitochondrial membrane
PE(16:0/18:3(6Z,9Z,12Z)): Endoplasmic Reticulum Membrane => Mitochondrial membrane
PC(16:0/18:3(6Z,9Z,12Z)): Endoplasmic Reticulum Membrane <=> Mitochondrial membrane
PE(16:0/18:3(9Z,12Z,15Z)): Mitochondrial Inner Membrane => Mitochondrial membrane
PE(16:0/18:3(9Z,12Z,15Z)): Endoplasmic Reticulum Membrane => Mitochondrial membrane
PC(16:0/18:3(9Z,12Z,15Z)): Endoplasmic Reticulum Membrane <=> Mitochondrial membrane
PE(16:0/18:4(6Z,9Z,12Z,15Z)): Mitochondrial Inner Membrane => Mitochondrial membrane
PE(16:0/18:4(6Z,9Z,12Z,15Z)): Endoplasmic Reticulum Membrane => Mitochondrial membrane
PC(16:0/18:4(6Z,9Z,12Z,15Z)): Endoplasmic Reticulum Membrane <=> Mitochondrial membrane
PE(16:0/20:0): Mitochondrial Inner Membrane => Mitochondrial membrane
PE(16:0/20:0): Endoplasmic Reticulum Membrane => Mitochondrial membrane
PC(16:0/20:0): Endoplasmic Reticulum Membrane <=> Mitochondrial membrane
PE(16:0/20:1(11Z)): Mitochondrial Inner Membrane => Mitochondrial membrane
PE(16:0/20:1(11Z)): Endoplasmic Reticulum Membrane => Mitochondrial membrane
PC(16:0/20:1(11Z)): Endoplasmic Reticulum Membrane <=> Mitochondrial membrane
PE(16:0/20:2(11Z,14Z)): Mitochondrial Inner Membrane => Mitochondrial membrane
PE(16:0/20:2(11Z,14Z)): Endoplasmic Reticulum Membrane => Mitochondrial membrane
PC(16:0/20:2(11Z,14Z)): Endoplasmic Reticulum Membrane <=> Mitochondrial membrane
PE(16:0/20:3(5Z,8Z,11Z)): Mitochondrial Inner Membrane => Mitochondrial membrane
PE(16:0/20:3(5Z,8Z,11Z)): Endoplasmic Reticulum Membrane => Mitochondrial membrane
PC(16:0/20:3(5Z,8Z,11Z)): Endoplasmic Reticulum Membrane <=> Mitochondrial membrane
PE(16:0/20:3(8Z,11Z,14Z)): Mitochondrial Inner Membrane => Mitochondrial membrane
PE(16:0/20:3(8Z,11Z,14Z)): Endoplasmic Reticulum Membrane => Mitochondrial membrane
PC(16:0/20:3(8Z,11Z,14Z)): Endoplasmic Reticulum Membrane <=> Mitochondrial membrane
PE(16:0/20:4(5Z,8Z,11Z,14Z)): Mitochondrial Inner Membrane => Mitochondrial membrane
PE(16:0/20:4(5Z,8Z,11Z,14Z)): Endoplasmic Reticulum Membrane => Mitochondrial membrane
PC(16:0/20:4(5Z,8Z,11Z,14Z)): Endoplasmic Reticulum Membrane <=> Mitochondrial membrane
PE(16:0/20:4(8Z,11Z,14Z,17Z)): Mitochondrial Inner Membrane => Mitochondrial membrane
PE(16:0/20:4(8Z,11Z,14Z,17Z)): Endoplasmic Reticulum Membrane => Mitochondrial membrane
PC(16:0/20:4(8Z,11Z,14Z,17Z)): Endoplasmic Reticulum Membrane <=> Mitochondrial membrane
PE(16:0/20:5(5Z,8Z,11Z,14Z,17Z)): Mitochondrial Inner Membrane => Mitochondrial membrane
PE(16:0/20:5(5Z,8Z,11Z,14Z,17Z)): Endoplasmic Reticulum Membrane => Mitochondrial membrane
PC(16:0/20:5(5Z,8Z,11Z,14Z,17Z)): Endoplasmic Reticulum Membrane <=> Mitochondrial membrane
PE(16:0/22:0): Mitochondrial Inner Membrane => Mitochondrial membrane
PE(16:0/22:0): Endoplasmic Reticulum Membrane => Mitochondrial membrane
PC(16:0/22:0): Endoplasmic Reticulum Membrane <=> Mitochondrial membrane
PE(16:0/22:1(13Z)): Mitochondrial Inner Membrane => Mitochondrial membrane
PE(16:0/22:1(13Z)): Endoplasmic Reticulum Membrane => Mitochondrial membrane
PC(16:0/22:1(13Z)): Endoplasmic Reticulum Membrane <=> Mitochondrial membrane
PE(16:0/22:2(13Z,16Z)): Mitochondrial Inner Membrane => Mitochondrial membrane
PE(16:0/22:2(13Z,16Z)): Endoplasmic Reticulum Membrane => Mitochondrial membrane
PC(16:0/22:2(13Z,16Z)): Endoplasmic Reticulum Membrane <=> Mitochondrial membrane
PE(16:0/22:4(7Z,10Z,13Z,16Z)): Mitochondrial Inner Membrane => Mitochondrial membrane
PE(16:0/22:4(7Z,10Z,13Z,16Z)): Endoplasmic Reticulum Membrane => Mitochondrial membrane
PC(16:0/22:4(7Z,10Z,13Z,16Z)): Endoplasmic Reticulum Membrane <=> Mitochondrial membrane
PE(16:0/22:5(4Z,7Z,10Z,13Z,16Z)): Mitochondrial Inner Membrane => Mitochondrial membrane
PE(16:0/22:5(4Z,7Z,10Z,13Z,16Z)): Endoplasmic Reticulum Membrane => Mitochondrial membrane
PC(16:0/22:5(4Z,7Z,10Z,13Z,16Z)): Endoplasmic Reticulum Membrane <=> Mitochondrial membrane
PE(16:0/22:5(7Z,10Z,13Z,16Z,19Z)): Mitochondrial Inner Membrane => Mitochondrial membrane
PE(16:0/22:5(7Z,10Z,13Z,16Z,19Z)): Endoplasmic Reticulum Membrane => Mitochondrial membrane
PC(16:0/22:5(7Z,10Z,13Z,16Z,19Z)): Endoplasmic Reticulum Membrane <=> Mitochondrial membrane
PE(16:0/22:6(4Z,7Z,10Z,13Z,16Z,19Z)): Mitochondrial Inner Membrane => Mitochondrial membrane
PE(16:0/22:6(4Z,7Z,10Z,13Z,16Z,19Z)): Endoplasmic Reticulum Membrane => Mitochondrial membrane
PC(16:0/22:6(4Z,7Z,10Z,13Z,16Z,19Z)): Endoplasmic Reticulum Membrane <=> Mitochondrial membrane
PE(16:0/24:0): Mitochondrial Inner Membrane => Mitochondrial membrane
PE(16:0/24:0): Endoplasmic Reticulum Membrane => Mitochondrial membrane
PC(16:0/24:0): Endoplasmic Reticulum Membrane <=> Mitochondrial membrane
PE(16:0/24:1(15Z)): Mitochondrial Inner Membrane => Mitochondrial membrane
PE(16:0/24:1(15Z)): Endoplasmic Reticulum Membrane => Mitochondrial membrane
PC(16:0/24:1(15Z)): Endoplasmic Reticulum Membrane <=> Mitochondrial membrane
PE(16:1(9Z)/16:1(9Z)): Mitochondrial Inner Membrane => Mitochondrial membrane
PE(16:1(9Z)/16:1(9Z)): Endoplasmic Reticulum Membrane => Mitochondrial membrane
PC(16:1(9Z)/16:1(9Z)): Endoplasmic Reticulum Membrane <=> Mitochondrial membrane
PE(16:1(9Z)/18:0): Mitochondrial Inner Membrane => Mitochondrial membrane
PE(16:1(9Z)/18:0): Endoplasmic Reticulum Membrane => Mitochondrial membrane
PC(16:1(9Z)/18:0): Endoplasmic Reticulum Membrane <=> Mitochondrial membrane
PE(16:1(9Z)/18:1(11Z)): Mitochondrial Inner Membrane => Mitochondrial membrane
PE(16:1(9Z)/18:1(11Z)): Endoplasmic Reticulum Membrane => Mitochondrial membrane
PC(16:1(9Z)/18:1(11Z)): Endoplasmic Reticulum Membrane <=> Mitochondrial membrane
PE(16:1(9Z)/18:1(9Z)): Mitochondrial Inner Membrane => Mitochondrial membrane
PE(16:1(9Z)/18:1(9Z)): Endoplasmic Reticulum Membrane => Mitochondrial membrane
PC(16:1(9Z)/18:1(9Z)): Endoplasmic Reticulum Membrane <=> Mitochondrial membrane
PE(16:1(9Z)/18:2(9Z,12Z)): Mitochondrial Inner Membrane => Mitochondrial membrane
PE(16:1(9Z)/18:2(9Z,12Z)): Endoplasmic Reticulum Membrane => Mitochondrial membrane
PC(16:1(9Z)/18:2(9Z,12Z)): Endoplasmic Reticulum Membrane <=> Mitochondrial membrane
PE(16:1(9Z)/18:3(6Z,9Z,12Z)): Mitochondrial Inner Membrane => Mitochondrial membrane
PE(16:1(9Z)/18:3(6Z,9Z,12Z)): Endoplasmic Reticulum Membrane => Mitochondrial membrane
PC(16:1(9Z)/18:3(6Z,9Z,12Z)): Endoplasmic Reticulum Membrane <=> Mitochondrial membrane
PE(16:1(9Z)/18:3(9Z,12Z,15Z)): Mitochondrial Inner Membrane => Mitochondrial membrane
PE(16:1(9Z)/18:3(9Z,12Z,15Z)): Endoplasmic Reticulum Membrane => Mitochondrial membrane
PC(16:1(9Z)/18:3(9Z,12Z,15Z)): Endoplasmic Reticulum Membrane <=> Mitochondrial membrane
PE(16:1(9Z)/18:4(6Z,9Z,12Z,15Z)): Mitochondrial Inner Membrane => Mitochondrial membrane
PE(16:1(9Z)/18:4(6Z,9Z,12Z,15Z)): Endoplasmic Reticulum Membrane => Mitochondrial membrane
PC(16:1(9Z)/18:4(6Z,9Z,12Z,15Z)): Endoplasmic Reticulum Membrane <=> Mitochondrial membrane
PE(16:1(9Z)/20:0): Mitochondrial Inner Membrane => Mitochondrial membrane